Butanoate metabolism in an organism that the file does not name
Subsystem of OptFlux repository model iCyp752, a genome-scale metabolic model of an organism that the file does not name. It holds 2 reactions and 1 gene.
The model file names no subsystems; reactions are grouped by the subsystem or pathway that their identifiers have in BiGG, VMH, KEGG or MetaCyc, so a group may be only a fragment of its pathway.

- NADH + H+ + Butanal <-> NAD + n-Butanol in the cytosol. rxn02527 (EC 1.1.1.-), encoded by PCC8801_1449.
- H+ + NADPH + Butanal <-> NADP + n-Butanol in the cytosol. rxn02528 (EC 1.1.1.-), encoded by PCC8801_1449.